MNXR158835: HMR 6838

Reaction: 3,3',5'-triiodo-L-thyronine (MNXM1102093) + 3'-phosphoadenylyl sulfate (MNXM1104555) = adenosine 3',5'-bisphosphate (MNXM1103458) + H(+) (MNXM1) + 3,3',5-triiodo-L-thyronine sulfate (MNXM730897)
Mass and charge balanced.
Compounds:
- 3,3',5'-triiodo-L-thyronine (MNXM1102093; chebi:57261), C15H12I3NO4, charge 0, SMILES [NH3+][C@@H](CC1=CC(I)=C(OC2=CC(I)=C(O)C(I)=C2)C=C1)C(=O)[O-]
- 3'-phosphoadenylyl sulfate (MNXM1104555; chebi:58339), C10H11N5O13P2S, charge -4, SMILES NC1=NC=NC2=C1N=CN2[C@@H]1O[C@H](COP(=O)([O-])OS(=O)(=O)[O-])[C@@H](OP(=O)([O-])[O-])[C@H]1O
- adenosine 3',5'-bisphosphate (MNXM1103458; chebi:58343), C10H11N5O10P2, charge -4, SMILES NC1=NC=NC2=C1N=CN2[C@@H]1O[C@H](COP(=O)([O-])[O-])[C@@H](OP(=O)([O-])[O-])[C@H]1O
- H(+) (MNXM1; mnx:PROTON), H, charge 1, SMILES [H+]
- 3,3',5-triiodo-L-thyronine sulfate (MNXM730897; chebi:176511), C15H11I3NO7S, charge -1, SMILES [NH3+][C@@H](CC1=CC(I)=C(OC2=CC=C(OS(=O)(=O)[O-])C(I)=C2)C(I)=C1)C(=O)[O-]

The same reaction in each source database:
- BiGG HMR_6838 (HMR 6838): H+ + Adenosine 3',5'-bisphosphate + Triiodothyronine sulfate = 3'-Phosphoadenylyl sulfate + Reverse-triiodthyronine
- VMH HMR_6838: Phosphoadenosine phosphosulfate + reverse-triiodthyronine => h + adenosine 3,5-bismonophosphate(4-) + Triiodothyronine sulfate
